GDNF-inducible zinc finger protein 1
KEGG ortholog K22402
Symbol: GZF1

Diseases
- Joint laxity, short stature, and myopia (H02502)

Functional classification
- KEGG Orthology (KO) > Brite Hierarchies > Protein families: genetic information processing > Transcription factors
- Transcription factors > Eukaryotic type > Zinc finger > Cys2His2 BTB-ZF factors

Genes in model organisms
- Homo sapiens (human): GZF1
- Mus musculus (house mouse): Gzf1
- Rattus norvegicus (rat): Gzf1
- Danio rerio (zebrafish): gzf1

References
- Fukuda N et al. Identification of a novel glial cell line-derived neurotrophic factor-inducible gene required for renal branching morphogenesis. J Biol Chem 278:50386-92 (2003) doi:10.1074/jbc.M309629200
